Regulon: HexR regulon
Species: Leptothrix cholodnii SP-6
Database: RegPrecise 3
Biological process: Central carbohydrate metabolism
Effector: 2-keto-3-deoxy-6-phosphogluconate
Regulator family: RpiR
Regulator locus tag: Lcho_3388
Regulog: HexR - Comamonadaceae
Regulator type: Transcription factor
Regulation mode: repressor (activator)
Size: 6 genes in 3 operons
Method: comparative genomics reconstruction; positions are relative to the first gene's start codon

Regulated operons:
- zwf-hexR. Site: CTGAAACTCAGTTACAG at -47 (score 5.6). Genes: zwf (Lcho_3387): Glucose-6-phosphate 1-dehydrogenase (EC 1.1.1.49); hexR (Lcho_3388): Central carbohydrate metabolism transcription regulator HexR, RpiR family.
- edd-eda. Site: ATGTAACTTAGTTTCGG at -94 (score 4.4). Genes: edd (Lcho_2919): Phosphogluconate dehydratase (EC 4.2.1.12); eda (Lcho_2918): 2-dehydro-3-deoxyphosphogluconate aldolase (EC 4.1.2.14).
- tal-pgi. Site: CTGTAACTGAGTTTCAG at -221 (score 4.6). Genes: tal (Lcho_3386): Transaldolase (EC 2.2.1.2); pgi (Lcho_3385): Glucose-6-phosphate isomerase (EC 5.3.1.9).
